RNU6-388P (Homo sapiens): relations recorded in Comparative Toxicogenomics Database

RNU6-388P is affected by herbicide [PMID 28711546].